Multidrug resistance protein MdtE (mdtE, b3513, UniProt P37636)

Organism: Escherichia coli K-12 MG1655
General function: transmembrane transport
Specific function: Part of the tripartite efflux system MdtEF-TolC, which confers resistance to compounds such as rhodamine 6G, erythromycin, doxorubicin, ethidium bromide, TPP, SDS, deoxycholate, crystal violet and benzalkonium.

Gene Ontology:
Function: plasma membrane; response to antibiotic; transmembrane transport